Pathway: hexose metabolism
Organism: Homo sapiens (Human)

Class: Carbohydrate metabolism

Member: Galactose mutarotase, gene GALM, UniProt Q96C23, EC 5.1.3.3
  beta-D-galactose => alpha-D-galactose [RHEA:28675] PMID:12753898
  alpha-D-glucose = beta-D-glucose [RHEA:10264] PMID:12753898
  Location: Cytoplasm
  Evidence for the pathway: curator inference (PMID:12753898)
Member: Hexokinase-4, gene GCK, UniProt P35557, EC 2.7.1.1
  a D-hexose + ATP => a D-hexose 6-phosphate + ADP + H(+) [RHEA:22740] PMID:11916951, PMID:15277402, PMID:17082186, PMID:18322640, PMID:19146401, PMID:25015100, PMID:8325892
  D-fructose + ATP => D-fructose 6-phosphate + ADP + H(+) [RHEA:16125] PMID:7742312
  D-glucose + ATP => D-glucose 6-phosphate + ADP + H(+) [RHEA:17825] PMID:7742312
  D-mannose + ATP => D-mannose 6-phosphate + ADP + H(+) [RHEA:11028] PMID:7742312
  Regulation: Subject to allosteric regulation (PubMed:15016359). Low glucose and high fructose-6-phosphate triggers association with the inhibitor GCKR followed by sequestration in the nucleus (PubMed:10456334).
  Location: Cytoplasm. Nucleus. Mitochondrion
  Function: Catalyzes the phosphorylation of hexose, such as D-glucose, D-fructose and D-mannose, to hexose 6-phosphate (D-glucose 6-phosphate, D-fructose 6-phosphate and D-mannose 6-phosphate, respectively) (PubMed:11916951, PubMed:15277402, PubMed:17082186, PubMed:18322640, PubMed:19146401, PubMed:25015100, PubMed:7742312, PubMed:8325892). Compared to other hexokinases, has a weak affinity for D-glucose, and is effective only when glucose is abundant (By similarity). Mainly expressed in pancreatic beta cells and the liver and constitutes a rate-limiting step in glucose metabolism in these tissues (PubMed:11916951, PubMed:15277402, PubMed:18322640, PubMed:25015100, PubMed:8325892). Since insulin secretion parallels glucose metabolism and the low glucose affinity of GCK ensures that it can change its enzymatic activity within the physiological range of glucose concentrations, GCK acts as a glucose sensor in the pancreatic beta cell (By similarity). In pancreas, plays an important role in modulating insulin secretion (By similarity). In liver, helps to facilitate the uptake and conversion of glucose by acting as an insulin-sensitive determinant of hepatic glucose usage (By similarity). Required to provide D-glucose 6-phosphate for the synthesis of glycogen (PubMed:8878425). Mediates the initial step of glycolysis by catalyzing phosphorylation of D-glucose to D-glucose 6-phosphate (PubMed:7742312).
  Evidence for the pathway: curator inference (PMID:7742312)
Member: Hexokinase-1, gene HK1, UniProt P19367, EC 2.7.1.1
  a D-hexose + ATP => a D-hexose 6-phosphate + ADP + H(+) [RHEA:22740] PMID:1637300, PMID:27374331
  D-fructose + ATP => D-fructose 6-phosphate + ADP + H(+) [RHEA:16125]
  D-glucose + ATP => D-glucose 6-phosphate + ADP + H(+) [RHEA:17825]
  D-mannose + ATP => D-mannose 6-phosphate + ADP + H(+) [RHEA:11028]
  D-glucosamine + ATP => D-glucosamine 6-phosphate + ADP + H(+) [RHEA:10948] PMID:27374331
  Regulation: Hexokinase is an allosteric enzyme inhibited by its product D-glucose 6-phosphate (PubMed:1637300). Hexokinase activity is inhibited by N-acetyl-D-glucosamine (PubMed:27374331).
  Location: Mitochondrion outer membrane; Peripheral membrane protein. Cytoplasm, cytosol
  Evidence for the pathway: curator inference (PMID:1637300, PMID:27374331)
Member: Hexokinase-2, gene HK2, UniProt P52789, EC 2.7.1.1
  a D-hexose + ATP => a D-hexose 6-phosphate + ADP + H(+) [RHEA:22740] PMID:23185017, PMID:26985301, PMID:29298880
  D-fructose + ATP => D-fructose 6-phosphate + ADP + H(+) [RHEA:16125]
  D-glucose + ATP => D-glucose 6-phosphate + ADP + H(+) [RHEA:17825] PMID:29298880
  Regulation: Hexokinase activity is specifically inhibited by 2,6-disubstituted glucosamines.
  Location: Mitochondrion outer membrane; Peripheral membrane protein. Cytoplasm, cytosol
  Evidence for the pathway: curator inference (PMID:29298880)
Member: Hexokinase-3, gene HK3, UniProt P52790, EC 2.7.1.1
  a D-hexose + ATP => a D-hexose 6-phosphate + ADP + H(+) [RHEA:22740] PMID:8717435
  D-fructose + ATP => D-fructose 6-phosphate + ADP + H(+) [RHEA:16125]
  D-glucose + ATP => D-glucose 6-phosphate + ADP + H(+) [RHEA:17825] PMID:8717435
  Regulation: Hexokinase is an allosteric enzyme inhibited by its product D-glucose 6-phosphate.
  Evidence for the pathway: curator inference (PMID:8717435)
Member: Hexokinase HKDC1, gene HKDC1, UniProt Q2TB90, EC 2.7.1.1
  a D-hexose + ATP => a D-hexose 6-phosphate + ADP + H(+) [RHEA:22740] PMID:30517626
  D-glucose + ATP => D-glucose 6-phosphate + ADP + H(+) [RHEA:17825] PMID:30517626
  Location: Cytoplasm. Mitochondrion membrane; Peripheral membrane protein. Photoreceptor inner segment
  Evidence for the pathway: curator inference (PMID:30517626)
